Organism: Homo sapiens
Source: UniProt family, family

Members (12):
1. TCEA1, TCEA2, TCEA3, TCEAL1, TCEAL2, TCEAL3, TCEAL4, TCEAL5, TCEAL6, TCEAL7, TCEAL8, TCEAL9

Category: TFS-II